4-(Phosphonooxy)-threonine (cpd03607) in ModelSEED biochemistry

formula C4H8NO7P, charge -2, mass 214.0; SMILES [NH3+][C@H](C(=O)[O-])[C@H](O)COP(=O)([O-])[O-]; InChIKey FKHAKIJOKDGEII-GBXIJSLDSA-L

Synonyms: (2S,3S)-2-azaniumyl-3-hydroxy-4-(phosphonatooxy)butanoate; 4-(Phosphonooxy)-L-threonine; 4-(phosphooxy)-L-threonine; CPD0-1427; O-Phospho-4-hydroxy-L-threonine

KEGG C06055; MetaCyc CPD0-1427; ChEBI 58452; BiGG phthr

Formed in:
- 3-Amino-2-oxopropyl phosphate => NAD + 4-(Phosphonooxy)-threonine (rxn12223)
- ATP + 4-Hydroxy-L-threonine <=> ADP + H+ + 4-(Phosphonooxy)-threonine (rxn49846)
Consumed in:
- 2-Oxoglutarate + 4-(Phosphonooxy)-threonine <=> L-Glutamate + 2-Oxo-3-hydroxy-4-phosphobutanoate (rxn03445, EC 2.6.1.52)
- H2O + 4-(Phosphonooxy)-threonine => Phosphate + 4-Hydroxy-L-threonine (rxn03446, EC 4.2.3.1)
- NAD + 4-(Phosphonooxy)-threonine <=> NADH + H+ + 2-Amino-3-oxo-4-phosphonooxybutyrate (rxn03951, EC 1.1.1.262)
- NAD + 4-(Phosphonooxy)-threonine + 1-deoxy-D-xylulose5-phosphate => 2 H2O + NADH + Phosphate + CO2 + H+ + Pyridoxine phosphate (rxn09072)
- NAD + 4-(Phosphonooxy)-threonine <=> NADH + CO2 + 3-Amino-2-oxopropyl phosphate (rxn11663, EC 1.1.1.262)